Pathway: polypeptide chain elongation
Organism: Mycobacterium sp. (strain KMS)

Class: Protein biosynthesis

Member: Elongation factor P, gene efp (Mkms_2405), UniProt A1UFJ5
  Location: Cytoplasm
  Function: Involved in peptide bond synthesis. Stimulates efficient translation and peptide-bond synthesis on native or reconstituted 70S ribosomes in vitro. Probably functions indirectly by altering the affinity of the ribosome for aminoacyl-tRNA, thus increasing their reactivity as acceptors for peptidyl transferase.
  Evidence for the pathway: by sequence model
